Pathway figure: Mechanism by which TM contributes to eotaxin-2-mediated apoptosis in monocytic cells
Paper: Eotaxin-2 induces monocytic apoptosis in patients who have undergone coronary artery bypass surgery and in THP-1 cells in vitro regulated by thrombomodulin. Yi-Wen Lin, et al. Am J Transl Res. 2018;10(10):3133-3149. PMC6220218, F6

Caption: The mechanism by which TM contributes to eotaxin-2-mediated apoptosis in monocytic cells. TM may regulate cell apoptosis via the PI3K/Akt axis signaling pathway, which acts as an extinguisher for p53 and BAX activation, as well as further downstream cytochrome c release and caspase 8 and 3 cleavage. The interaction between TM and cofilin further supported a role for TM in cell apoptosis.
